Valproic Acid
unclassified Rodentia, Comparative Toxicogenomics Database, MeSH D014635

Valproic Acid results in increased expression of:
- GAD1, RELN (PMID 20716949)
